CTP biosynthesis via salvage pathway in Histophilus somni (strain 2336) (Haemophilus somnus)

Class: Pyrimidine metabolism

Sub-pathway: CTP from cytidine
Step 1 of 3: Uridine kinase, gene udk (HSM_0984), UniProt B0UT65, EC 2.7.1.48
  uridine + ATP = UMP + ADP + H(+) [RHEA:16825]
  cytidine + ATP = CMP + ADP + H(+) [RHEA:24674]
  Location: Cytoplasm
  Evidence for the pathway: by sequence model
